A KEGG ortholog group

## Functional classification
- KEGG Orthology (KO) > Brite Hierarchies > Protein families: genetic information processing > Transcription factors
- Transcription factors > Eukaryotic type > Basic helix-loop-helix (bHLH) > Myogenic transcription factors

The ortholog described above: myogenic factor 4 (myogenin)
KEGG ortholog K18483
Symbol: MYF4, MYOG

## Genes in model organisms
- Homo sapiens (human): MYOG
- Mus musculus (house mouse): Myog
- Rattus norvegicus (rat): Myog
- Danio rerio (zebrafish): myog

## References
- Eftimie R et al. Myogenin and MyoD join a family of skeletal muscle genes regulated by electrical activity. Proc Natl Acad Sci U S A 88:1349-53 (1991) PMID:1705035
